Left side:
- a 5'-end (N(2),N(2),N(7)-trimethyl 5'-triphosphoguanosine)-guanosine in mRNA: GENERIC:16785; reactive part a 5'-end (N(2),N(2),N(7)-trimethyl 5'-triphosphoguanosine)-guanosine residue (CHEBI:156474)
- H2O [water]: CHEBI:15377; formula H2O, charge 0; SMILES O
Right side:
- a 5'-end phospho-guanosine in mRNA: GENERIC:15687; reactive part a 5'-end phospho-guanosine residue (CHEBI:143979)
- N(2),N(2),N(7)-trimethyl-GDP [N2,N2,N7-trimethylguanosine diphosphate (2−)]: CHEBI:156463; formula C13H19N5O11P2, charge -2; SMILES CN(C)c1nc2c(c(=O)[nH]1)[n+](C)cn2[C@@H]1O[C@H](COP(=O)([O-])OP(=O)([O-])[O-])[C@@H](O)[C@H]1O
- 2 x H(+) [hydron]: CHEBI:15378; formula H, charge 1; SMILES [H+]
Reaction SMILES (left to right): *O[C@H]1[C@@H](O)[C@H](N2/C=N\C3=C2N=C(N)NC3=O)O[C@@H]1COP(=O)([O-])OP(=O)([O-])OP(=O)([O-])OC[C@H]1O[C@@H](N2C=[N+](C)C3=C2N=C(N(C)C)NC3=O)[C@H](O)[C@@H]1O.[H]O[H]>>*O[C@H]1[C@@H](O)[C@H](N2/C=N\C3=C2N=C(N)NC3=O)O[C@@H]1COP(=O)([O-])[O-].CN(C)C1=NC2=C(C(=O)N1)[N+](C)=CN2[C@@H]1O[C@H](COP(=O)([O-])OP(=O)([O-])[O-])[C@@H](O)[C@H]1O.[H+].[H+]
Status: approved, chemically balanced.

Literature: PMID:16199859

These participants make up RHEA:65364: a 5'-end (N(2),N(2),N(7)-trimethyl 5'-triphosphoguanosine)-guanosine in mRNA + H2O = a 5'-end phospho-guanosine in mRNA + N(2),N(2),N(7)-trimethyl-GDP + 2 H(+)
Specific form of: a 5'-end (N(2),N(2),N(7)-trimethyl 5'-triphosphoguanosine)-purine ribonucleoside in mRNA + H2O = a 5'-end phospho (purine-ribonucleoside) in mRNA + N(2),N(2),N(7)-trimethyl-GDP + 2 H(+) (RHEA:65360)
